Type: complex
Organism: Homo sapiens

Targets:
[this complex] up-regulates the activity of GSDMD by cleavage at Asp275. PMID 26375003
[this complex] up-regulates the activity of IL18 by cleavage at Asp36. PMID 9334240
[this complex] up-regulates the activity of IL1B by cleavage at Asp27, Asp116. PMID 1919001

Regulator: Caspase 1 complex
Identifier: SIGNOR-C220
Members: CASP1